Bckdha (branched chain keto acid dehydrogenase E1 subunit alpha)
Rattus norvegicus, PhosphoSitePlus regulatory sites

Protein type: Amino Acid Metabolism - valine, leucine and isoleucine degradation; EC 1.2.4.4; Lyase; Mitochondrial; Oxidoreductase
UniProt: P11960

Modified sites with a known effect (2):
- S333 phosphorylation: TYRIGHHsTSDDSSA | domain E1_dh | function: enzymatic activity, inhibited | process: cell growth, induced | note: inhibited catabolism of the branched-chain amino acids, decrease phosphorylation frogleg phenotype | PMID 27472223; 3947057
- S343 phosphorylation: DDSSAYRsVDEVNYW | domain E1_dh | function: enzymatic activity, inhibited | PMID 3947057
